SIT1 (SGD:S000000791)
GO-CAM causal activity model. Organism: Saccharomyces cerevisiae S288C.

Annotated activities:
- SIT1 acts in siderophore transport [mutant phenotype: PMID 9884238]
- SIT1 acts in intracellular iron ion homeostasis [mutant phenotype: PMID 9884238]
- SIT1 acts in transmembrane transport [mutant phenotype: PMID 9884238]
- SIT1 has siderophore uptake transmembrane transporter activity [mutant phenotype: PMID 9884238]
Other statements:
- SIT1 (located in cytoplasmic vesicle) [direct assay: PMID 10748025]
- SIT1 (located in endosome) [direct assay: PMID 19469713]
- SIT1 (located in fungal-type vacuole) [high throughput direct assay: PMID 26928762]